(Gal)4(GalNAc)1(Glc)1(GlcNAc)1(Cer)1 (cpd21583) in ModelSEED biochemistry

KEGG G00103

Formed in:
- UDP-galactose + (Gal)3(GalNAc)1(Glc)1(GlcNAc)1(Cer)1 <=> UDP + (Gal)4(GalNAc)1(Glc)1(GlcNAc)1(Cer)1 (rxn39516)
Consumed in:
- GDP-L-fucose + (Gal)4(GalNAc)1(Glc)1(GlcNAc)1(Cer)1 <=> GDP + (Gal)4(GalNAc)1(Glc)1(GlcNAc)1(LFuc)1(Cer)1 (rxn39517)